iS_1188: Anaplerotic Reactions
Organism: Shigella flexneri 2a str. 2457T
8 reactions and 9 genes.

- Isocitrate -> Glyoxylate + Succinate in the cytosol. Isocitrate lyase (EC 4.1.3.1), encoded by aceA. Rhea 13248, 13245; KEGG R00479; MetaNetX MNXR100789.
- Acetyl-CoA + Glyoxylate + H2O -> CoA + H+ + L-Malate in the cytosol. Malate synthase (EC 2.3.3.9), encoded by glcB. Rhea 18181, 18182; KEGG R00472; MetaNetX MNXR101347.
- L-Malate + NAD+ -> CO2 + NADH + Pyruvate in the cytosol. Malic enzyme (NAD) (EC 1.1.1.38, 1.1.1.39), encoded by sfcA. Rhea 12655, 12654; KEGG R00214; MetaNetX MNXR101446.
- L-Malate + NADP+ -> CO2 + NADPH + Pyruvate in the cytosol. Malic enzyme (NADP) (EC 1.1.1.40), encoded by S2656. Rhea 18255, 18256; KEGG R00216; MetaNetX MNXR101443.
- H2O + Diphosphate -> H+ + 2 Phosphate in the cytosol. Inorganic diphosphatase (EC 3.6.1.1), encoded by surE or ppa or ppx. Rhea 24577, 24576; KEGG R00004; MetaNetX MNXR100808.
- H2O + Inorganic triphosphate -> H+ + Phosphate + Diphosphate in the cytosol. Inorganic triphosphatase (EC 3.6.1.25), encoded by ppx or surE. Rhea 14158, 14160; KEGG R00138; MetaNetX MNXR103069.
- CO2 + H2O + Phosphoenolpyruvate -> H+ + Oxaloacetate + Phosphate in the cytosol. Phosphoenolpyruvate carboxylase (EC 4.1.1.31), encoded by ppc. Rhea 23073, 23072; KEGG R00345; MetaNetX MNXR103096.
- ATP + Oxaloacetate -> ADP + CO2 + Phosphoenolpyruvate in the cytosol. Phosphoenolpyruvate carboxykinase (EC 4.1.1.49), encoded by pckA. Rhea 18620, 18618; KEGG R00341; MetaNetX MNXR103099.

Genes: aceA, sfcA, S2656, glcB, surE, ppa, ppx, ppc, pckA